Ketorolac
KEGG drug group DG00751

[Class]
Anti-inflammatory
DG01504  Nonsteroidal anti-inflammatory drug (NSAID)
DG01906  Anti-inflammatory drug, acetic acid derivatives

[Members]
D08104  Ketorolac (INN)
D00813  Ketorolac tromethamine (USP)  <US>

[Comment]
ATC code: M01AB15 S01BC05
